Automatic matches of the figure's words to Homo sapiens gene names (unchecked): EGFR, STAT3, ATF2

Caption: Regulation of RNase 7 induction. Mohammed et al. [] reported that RNase 7 expression induced by IL-1β in human corneal epithelial cells is regulated by phosphorylation of transforming growth factor β-activated kinase-1 (TAK1) and subsequent activation of mitogen-activated protein kinase (MAPK) pathway leading to activation of the transcription factors c-Jun and ATF2. Simanski et al. [] demonstrated that IL-17A/IFNγ-induced RNase 7 expression in keratinocytes is mediated via STAT3 signaling. Wanke et al. [] reported that Staphylococcus-mediated RNASE7 induction is regulated via two different pathways. Staphylococcus epidermidis activates TLR-2 and a signaling cascade involving activation of the EGFR by EGFR ligands as well as activation of the transcription factor NFκB. Staphylococcus aureus activates the mitogen-activated protein kinase and phosphatidylinositol 3-kinase (PI3K)/AKT signaling pathways. Firat et al. [] documented that EGFR signaling is involved in Trichophyton rubrum-induced RNase 7 expression in keratinocytes. (PRRs = pattern recognition receptors; black arrows = activation; red curved arrow = induction; red “P” = phosphorylated).
Paper: RNase 7 in Cutaneous Defense. Franziska Rademacher, et al. Int J Mol Sci. 2016 Apr;17(4):560. PMC4849016, F2
Pathway figure: Regulation of RNase 7 induction
